Organism: Homo sapiens

Complexes listed under this subunit:
1. [this subunit] x3 [PDB; PDB:5ve9]

Subunit: MACF1